ANKHD1: pathway-derived functional interactions
Reactome functional interaction network. Organism: Homo sapiens.

- ANKHD1 is acted on by [expression control] IRF3.